Copper
Salmo trutta, Comparative Toxicogenomics Database, MeSH D003300

Copper results in increased expression of mRNA:
- GSR, MTA, SOD1 (PMID 16780922)

Copper results in increased activity of protein:
- CAT, SOD1 (PMID 16780922)

Copper results in increased expression of protein:
- MTA (PMID 16780922)

Copper results in decreased activity of protein:
- SOD1 (PMID 16780922)
